TIM18 (SGD:S000005823)
GO-CAM causal activity model. Organism: Saccharomyces cerevisiae S288C.

Annotated activities:
- TIM18 acts in protein insertion into mitochondrial inner membrane [PMID 10637294]
- TIM18 acts in cellular response to oxidative stress [PMID 17922641]
- TIM18 acts in response to osmotic stress [PMID 17922641]
- TIM18 acts in response to arsenic-containing substance [PMID 17922641]
- TIM18 acts in apoptotic process [PMID 17922641]
Other statements:
- TIM18 (contributes to transmembrane protein transporter activity) [PMID 12637749]
- TIM18 (located in mitochondrion) [PMID 16823961]
- TIM18 (part of TIM22 mitochondrial import inner membrane insertion complex) [PMID 10648604]